npr3 (ZFIN:ZDB-GENE-060531-91)
GO-CAM causal activity model. Organism: Danio rerio.

Annotated activities:
- npr3 acts causally upstream of or within cardiac muscle cell proliferation [mutant phenotype: PMID 24353062]